Disease: Craniofacial microsomia
KEGG disease H02673
Category: Congenital malformation

Craniofacial microsomia (CFM) also termed hemifacial microsomia, oculo-auricular-vertebral spectrum (OAVS) or Goldenhar syndrome, is a craniofacial developmental disorder of variable expressivity and severity. The craniofacial anomalies include ear dysplasia, microtia, and preauricular tags, and originate from the first and second pharyngeal arch-derived tissues. SF3B2 is the most common causative gene to date, however, the molecular basis for the majority of CFM remains elusive. Recently, it has been reported that FOXI3 pathogenic variants cause one form of craniofacial microsomia.

## Genes
(CFM1) SF3B2 (splicing factor 3b subunit 2)
(CFM2) FOXI3 (forkhead box I3)

## Networks
Spliceosome (nt06547)

## Subgroups
Hemifacial microsomia
Goldenhar syndrome
Oculo-auricular-vertebral spectrum

## Classification
Human diseases in ICD-11 classification > 20 Developmental anomalies > Multiple developmental anomalies or syndromes > LD2F  Syndromes with multiple structural anomalies, without predominant body system involvement
Pathway-based classification of diseases > Replication, repair and transcription > nt06547  Spliceosome

## Cross-references
ICD-11: LD2F.16
OMIM: 164210 620444

## References
Timberlake AT et al. Haploinsufficiency of SF3B2 causes craniofacial microsomia. Nat Commun 12:4680 (2021) PMID:34344887 [CFM1]
Mao K et al. FOXI3 pathogenic variants cause one form of craniofacial microsomia. Nat Commun 14:2026 (2023) PMID:37041148 [CFM2]
